Flupenthixol
organism not stated, Comparative Toxicogenomics Database, MeSH D005475

Interactions in context:
- Flupenthixol binds to and results in decreased activity of DRD1 protein (PMID 2947255, 6858777)
